Candidate Homo sapiens genes, from OCR of the figure and alias matching: EGF, IL6, OAS1, OAS2, NCAM1
Candidate Mus musculus genes, from OCR of the figure and alias matching: Ds, Ifna, Egf, Stat1, Il6, Oas2, Stat2, Ncam1

Caption: How the presence of virus acts on innate immune system components, i.e. interferons, activating the Jak-Stat pathway. Double-stranded RNA, the product of viral replication, is recognized by interferons α, β, and γ and they in turn (especially α and β) activate PKR. See Fig. 5 for PKR actions. Interferons also activate MXA and MXAB which block transcription of viral products by the viral polymerase, and activate 2'-5' OAS 1 & 2, which inhibit viral protein synthesis and stimulate apoptosis. However Tag may block the actions of 2'-5'OAS 1 & 2 by initiating transcription of inhibitors of apoptosis genes (see small orange sunburst block). Interferon α, EGF, and IL-6 activate Jak-Stat pathways, activating Stat1 which becomes phosphorylated and binds p48 and Stat2 (the trimer is ISGF3 or STAT1), bind to the ISRE on DNA and initiate transcription of IFN-inducible genes (one of which is IL-6, see large orange sunburst box). Stat1 also binds SP1 and this dimer initiates transcription of NCAM1, a cell adhesion molecule. Genes colored in yellow-orange denote altered gene expression levels measured.
Paper: Transformation of SV40-immortalized human uroepithelial cells by 3-methylcholanthrene increases IFN- and Large T Antigen-induced transcripts. Lynn M Crosby, et al. Cancer Cell Int. 2010;10:4-4. PMC2848030, F6
Pathway figure: How the presence of virus acts on innate immune system components, i.e
